Cobinamide (cpd03422) in ModelSEED biochemistry

formula C48H72CoN11O8-, charge -1, mass 990.0; SMILES CC1=C2[N]3[C@H]([C@H](CC(N)=O)[C@@]2(C)CCC(=O)NC[C@@H](C)O)[C@]2(C)[N+]4=C(C(C)=C5[N+]6=C(C=C7[N](->[Co-3]364)=C1[C@@H](CCC(N)=O)C7(C)C)[C@@H](CCC(N)=O)[C@]5(C)CC(N)=O)[C@@H](CCC(N)=O)[C@]2(C)CC(N)=O; InChIKey BKQPJHODCLLECL-JFYQDRLCSA-M

Synonyms: Cbi; Cbi(I); Cob(I)inamide; Cobinamid; cob(I)inamide; cobyrinic acid a,c-diamide

KEGG C05774; MetaCyc COBINAMIDE; ChEBI 28956; BiGG cbi

Formed in:
- 6 NH3 + 1-Aminopropan-2-ol + Cobyrinate <=> 7 H2O + 2 H+ + Cobinamide (rxn03385)
- H+ [outside] + Cobinamide [third compartment] <=> H+ [inside] + Cobinamide [outside] (rxn08190)
- H2O [inside] + ATP [inside] + Cobinamide [outside] => ADP [inside] + Phosphate [inside] + H+ [inside] + Cobinamide [inside] (rxn08191, EC 7.6.2.g)
- Cbl <=> Cobinamide + unknown degradation product of cbl1 for adocbl-HBI synthesis (rxn10452)
- Cobinamide [outside] <=> Cobinamide [inside] (rxn29150)
- 6 NH3 + Cobyrinate + 1-Aminopropan-2-ol <=> 7 H2O + 2 H+ + Cobinamide (rxn39476)
Consumed in:
- ATP + GTP + Cobinamide + alpha-Ribazole <=> ADP + PPi + 2 H+ + GMP + Vitamin B12 (rxn03386)
- ATP + H+ + Cobinamide => Triphosphate + Adenosyl cobinamide (rxn05029, EC 2.5.1.17)
- H2O + ATP + Cobinamide => Phosphate + PPi + Adenosyl cobinamide (rxn10090)